A compound

Properties:
* Formula: C16H24O11
* Exact mass: 392.1319
* Mol weight: 392.35

The compound described above: Shanzhiside
KEGG compound C17066

Cross-references:
* PubChem: 96023544
* KNApSAcK: C00010686
* NIKKAJI: J20.792F
